SynGO synapse annotation of CkIIbeta
GO-CAM causal activity model. Organism: Drosophila melanogaster.
Rationale: The authors overexpressed GFP-tagged CK2b in the presynaptic neuron of the fly NMJ. GFP signal was observed in presynaptic terminals, overlapping with vGlut signals. This suggests that CK2b is localized to the presynapse.. Experimental description: Generation of CK2a and CK2b constructs and transgenes The ORFs of CK2a and CK2b were amplified by PCR from the cDNA plasmids LD27706 and RE31047 (Drosophila Genomic Research Center).

Annotated activities:
1. activity of CkIIbeta [confocal microscopy, over expression analysis: PMID 24395637]
   occurs in: presynaptic cytosol (part of neuromuscular junction) [PMID 24395637]

Gene products: CkIIbeta